EC 1.1.1.357: 3alpha-hydroxysteroid 3-dehydrogenase (BRENDA) (part 4 of 4)
Reaction: a 3alpha-hydroxysteroid + NAD(P)+ = a 3-oxosteroid + NAD(P)H + H+

Variants:
- when a specific siRNA is used to suppress 3alpha-HSD3 expression without interfering with 3alpha-HSD4, which shares a highly homologous active site, the 5alpha-DHT concentration increases, whereas MCF-7 cell growth is suppressed. Downregulation of 3alpha-HSD3 decreases MCF-7 breast cancer cell growth; Homo sapiens [Zhang 2016]
- F217S (mutation converts AKR1C33 into a dually coenzyme-specific form and abolishes the activity towards 3-keto-5beta-cholestanes that are substrates specific to AKR1C33, and markedly decreases the sensitivity to 4-pregnenes); Oryctolagus cuniculus [Endo 2015]
- H216F (the mutation decreases 3fold the Km for NADP+. The kinetic constants for bile acids with a 12alpha-hydroxy group are decreased 1.5-7fold and those for the other substrates are increased 1.3-9fold. The mutation decreases the stimulatory effects of the enzyme activity by sulfobromophthalein, clofibric acid and thyroxine, which increases the Km for the coenzyme and substrate of the mutant enzymes more highly than those of the wild type enzyme); Homo sapiens [Ohta 2000]
- H216L (inactive); Homo sapiens [Ohta 2000]
- H216W (inactive); Homo sapiens [Ohta 2000]
- H216Y (the mutation decreases 3fold the Km for NADP+. The kinetic constants for bile acids with a 12alpha-hydroxy group are decreased 1.5-7fold and those for the other substrates are increased 1.3-9fold. The mutation decreases the stimulatory effects of the enzyme activity by sulfobromophthalein, clofibric acid and thyroxine, which increases the Km for the coenzyme and substrate of the mutant enzymes more highly than those of the wild type enzyme); Homo sapiens [Ohta 2000]
- K157A (site-directed mutagenesis of a catalytic site residue, the NADH binding affinity of K157A mutant is much lower than that of the wild-type resulting in a decreased kcat); Pseudomonas sp. B-0831 [Shiota 2018]
- N272T (mutation does not influence cofactor specificity); Oryctolagus cuniculus [Endo 2015]
- P185A site-directed mutagenesis, analysis of kinetics and structure compared to the wild-type enzyme; Comamonas testosteroni [Hwang 2013]
- P185G site-directed mutagenesis, analysis of kinetics and structure compared to the wild-type enzyme; Comamonas testosteroni [Hwang 2013]
- S114A (site-directed mutagenesis of a catalytic site residue, the mutant shows higher Km and lower kcat values in both oxidation and reduction reactions compared to wild-type); Pseudomonas sp. B-0831 [Shiota 2018]
- S114A/Y153A (site-directed mutagenesis of a catalytic site residue, the double mutant shows higher Km and a highly reduced kcat values in both oxidation and reduction reactions compared to wild-type); Pseudomonas sp. B-0831 [Shiota 2018]
- T188A site-directed mutagenesis, analysis of kinetics and structure compared to the wild-type enzyme; Comamonas testosteroni [Hwang 2013]
- T188S site-directed mutagenesis, analysis of kinetics and structure compared to the wild-type enzyme; Comamonas testosteroni [Hwang 2013]
- V54L (site-directed mutagenesis, the change renders the sequence identical to that of human 20-alpha hydroxysteroid dehydrogenase. The V54L mutation directly restricts the steroid binding modes to a unique one, which resembles the orientation of 20alpha-OHProg within human 20alpha-HSD. The kinetic study shows that the V54L mutation significantly decreases the 3alpha-HSD activity for the reduction of 5alpha-dihydrotestosterone, while this mutation enhances the 20alpha-HSD activity to convert progesterone); Homo sapiens [Zhang 2014]
- W173F/P185W site-directed mutagenesis, analysis of kinetics and structure compared to the wild-type enzyme; Comamonas testosteroni [Hwang 2013]
- W173F/T188W site-directed mutagenesis, analysis of kinetics and structure compared to the wild-type enzyme; Comamonas testosteroni [Hwang 2013]
- Y153A (site-directed mutagenesis of a catalytic site residue, the mutant shows higher Km and lower kcat values in both oxidation and reduction reactions compared to wild-type); Pseudomonas sp. B-0831 [Shiota 2018]

Subunits:
- x * 32000, recombinant His-tagged enzyme, SDS-PAGE; Pseudomonas aeruginosa [Chen 2015]
- x * 36000, SDS-PAGE; Homo sapiens [Shiraishi 1998, Ohta 2000]
- x * 37000, recombinant AKR1C1, SDS-PAGE; Homo sapiens [Wan 2020]
- homodimer (non-covalent homodimer, 2 * 23000, about, recombinant enzyme, SDS-PAGE); Comamonas testosteroni [Yang 2015]
- monomer (1 * 28000, SDS-PAGE); Comamonas testosteroni, Pseudomonas sp. [Oppermann 1996]
- More secondary structures of the wild-type and mutants of P185A, P185G, T188A and T188S 3alpha-HSD/CRs are assessed by CD spectroscopy by measuring the ellipticity in the 190-250 nm range at room temperature; Comamonas testosteroni [Hwang 2013]

Molecular weight:
- 26400 Da (SDS-PAGE); Comamonas testosteroni [Mobus 1998]
- 26400 Da (calculated from deduced amino acid sequence comprising 258 residues); Comamonas testosteroni [Mobus 1998]
- 28000 Da (SDS-PAGE); Comamonas testosteroni, Pseudomonas sp. [Oppermann 1996]
- 36000 Da (x * 36000, SDS-PAGE); Homo sapiens [Shiraishi 1998, Ohta 2000]
- 36790 Da (calculated from predicted DD2 amino acid sequence of 322 residues); Homo sapiens [Deyashiki 1994]
- 36850 Da (calculated from predicted DD4 amino acid sequence of 321 residues); Homo sapiens [Deyashiki 1994]
- 37000 Da (purified DD2); Homo sapiens [Deyashiki 1994]
- 39000 Da (purified DD4); Homo sapiens [Deyashiki 1994]
- 56000 Da (about, gel filtration, recombinant enzyme); Comamonas testosteroni [Yang 2015]

pH optimum:
- 11 (assay at); Comamonas testosteroni [Yang 2015]
- 6 (assay at); Homo sapiens [Amano 2015]
- 7.2 (assay at); Rattus norvegicus [Wu 2017, Mao 2018]
- 7.4 (assay at); Homo sapiens [Zhang 2014, Wan 2020]
- 8 (assay at); Homo sapiens [Fan 2015]
- 8 (assay at, both reaction directions); Pseudomonas sp. B-0831 [Shiota 2018]
- 8 (recombinant enzyme); Pseudomonas aeruginosa [Chen 2015]
- 9-10.5 (assay at); Comamonas testosteroni [Hwang 2017]

pH range:
- 4-11 (activity range, profile overview); Pseudomonas aeruginosa [Chen 2015]

Temperature optimum:
- 10 40 assay at; Comamonas testosteroni [Hwang 2019]
- 22 °C (assay at); Homo sapiens [Amano 2015]
- 25 assay at; Comamonas testosteroni [Hwang 2013]
- 25 °C (assay at); Comamonas testosteroni [Hwang 2017, Yang 2015]
- 30 °C (recombinant enzyme); Pseudomonas aeruginosa [Chen 2015]
- 37 °C (assay at); Homo sapiens, Rattus norvegicus [Fan 2015, Zhang 2014, Wan 2020, Wu 2017, Mao 2018]
- 37 °C (assay at, both reaction directions); Pseudomonas sp. B-0831 [Shiota 2018]

Temperature range:
- 15-45 °C (optimum at 30°C, over 60% of maximal activity in the range of 25-45°C, with the temperature increasing from 30°C to 45°C, the enzyme activity gradually decreases to 77.55% of the optimum whereas with the temperature decreasing from 30°C to 15°C, the enzyme activity rapidly drops to 39.4% of the optimum); Pseudomonas aeruginosa [Chen 2015]

Thermal stability:
- 40 °C (purified recombinant His-tagged enzyme, stable up to); Pseudomonas aeruginosa [Chen 2015]

Crystal structure:
- 3alpha-HSD3-NADP+-progesterone complex and 3alpha-HSD3 mutant V54L-NADP+-progesterone complex, sitting drop vapor diffusion method, room temperature, the reservoir solution contains 100 mM sodium cacodylate, pH 6.0, 200 mM ammonium sulfate, 24-26% w/v PEG 3350, with 0.8 mM progesterone, 3-14 days, X-ray diffraction structure determination and analysis at 2.0-2.2 A resolution, molecular replacement with search model, PDB ID 1J96. Progesterone adopts two different binding modes to form complexes within the wild-type enzyme, with one binding mode similar to the orientation of a bile acid (ursodeoxycholate) in the reported ternary complex of human 3alpha-HSD3-NADP+-ursodeoxycholate and the other binding mode resembling the orientation of 20alpha-OHProg in the ternary complex of human 20alpha-HSD-NADP+-20alpha-OHProg; Homo sapiens [Zhang 2014]
- crystal structure determination and analysis of human 3alpha-HSD3-NADP+-5alpha-androstane-3,17-dione/epiandrosterone complex, which was obtained by co-crystallization with 5alpha-DHT in the presence of NADP+. Although 5alpha-DHT is introduced during the crystallization, oxidoreduction of 5alpha-DHT occurs. The locations of 5alpha-androstane-3,17-dione and epiandrosterone are identified in the steroid-binding sites of two 3alpha-HSD3 molecules per crystal asymmetric unit. 5alpha-androstane-3,17-dione and epiandrosterone are oriented upside-down and flipped relative to each other, providing structural clues for 5alpha-DHT reverse binding in the enzyme with the generation of different products. determination and analysis of human 3alpha-HSD3-NADP+-4-androstene-3,17-dione complex crystal structure; Homo sapiens [Zhang 2016]
- crystal structure of the human 3alpha-HSD type 3 in the ternary complex with testosterone and NADP+ determined by molecular replacement method using the program EPMR, at 1.25-A resolution, binding site analysis; Homo sapiens [Nahoum 2001]
- purified recombinant enzyme in ternary complex with NADP+ and one inhibitor, from inhibitors 1-6, 15 mg/ml protein in 10 mM potassium phosphate pH 7.4, 500 mM NaCl, 1 mM ethylenediaminetetraacetic acid, 1 mM dithiothreitol is mixed with crystallization solution containing 0.1 M sodium citrate, pH 5.5, 0.4 M ammonium acetate, 2.5% v/v 2-methyl-2,4-pentanediol, 22-30% w/v PEG 4000 for inhibitors 1-4, and containing 0.1 M HEPES pH 6.5, 0.2 M ammonium dihydrogen phosphate, 20-25% w/v PEG 3350 for inhibitors 5 and 6, X-ray diffraction structure determination analysis at 1.55-2.81 A resolution, modelling; Homo sapiens [Amano 2015]

Cloning:
- 3alpha-HSD/CR gene cloned into pET15b vector with an N-terminal His tag sequence and transformation of Escherichia coli BL21(DE3) pLysS cells; Comamonas testosteroni [Mobus 1998]
- AKR1C1, transient expression in COS-1 cells, and recombinant overexpression in Escherichia coli strain BL21(DE3), quantitative real-time PCR analysis; Homo sapiens [Wan 2020]
- AKR1C2, transient expression in COS-1 cells, and recombinant overexpression in Escherichia coli strain BL21(DE3), quantitative real-time PCR analysis; Homo sapiens [Wan 2020]
- AKR1C3, transient expression in COS-1 cells, and recombinant overexpression in Escherichia coli strain BL21(DE3), quantitative real-time PCR analysis; Homo sapiens [Wan 2020]
- AKR1C4, transient expression in COS-1 cells, and recombinant overexpression in Escherichia coli strain BL21(DE3), quantitative real-time PCR analysis; Homo sapiens [Wan 2020]
- expressed in COS-1 cells, PC-3 cells, and LNCaP cells; Homo sapiens [Rizner 2003]
- expressed in Escherichia coli BL21(DE3) cells; Homo sapiens [Trauger 2002]
- expressed in Escherichia coli cells; Homo sapiens [Shiraishi 1998]
- expressed in Escherichia coli JM109 cells; Homo sapiens [Ohta 2000]
- expressed in Huh-7 and Hep-G2 cells; Homo sapiens [Stayrook 2008]
- gene Akr1c14, recombinant expression in COS-1 cells; Rattus norvegicus [Mao 2018]
- gene Akr1c9, recombinant expression in COS-1 cells; Rattus norvegicus [Wu 2017]
- gene hsdA, recombinant expression of His-tagged and untagged enzyme in Escherchia coli strain BL21(DE3); Comamonas testosteroni [Yang 2015]
- overexpression in Escherichia coli; Homo sapiens [Khanna 1995]
- overexpression of GST-tagged enzyme in Escherichia coli strain BL21(DE3)pLysS; Homo sapiens [Zhang 2014]
- recombinant expression in mouse PCa cells and of FLAG-AKR1C3 in mouse Rv1 cells, recombinant expression of His-tagged AKR1C3 in Escherichia coli strain BL21; Homo sapiens [Fan 2015]
- recombinant expression of C-terminally His6-tagged enzyme in Escherichia coli strain BL21(DE3); Homo sapiens [Amano 2015]
- recombinant expression of His-tagged enzyme in Escherichia coli strain BL21(DE3); Comamonas testosteroni [Hwang 2019]
- recombinant expression of N-terminally His-tagged wild-type and mutant enzymes in Escherichia coli strain BL21(DE3). The N-terminal His-tag has little effect on the enzyme function; Pseudomonas sp. B-0831 [Shiota 2018]
- recombinant expression of wild-type and mutant enzymes; Comamonas testosteroni [Hwang 2013]
- recombinant His-tagged enzyme overexpression in Escherichia coli strain BL21(DE3); Comamonas testosteroni [Hwang 2017]
- sequence comparison and phylogenetic analysis, recombinant expression of His-tagged enzyme in Escherichia coli strain BL21(DE3); Pseudomonas aeruginosa [Chen 2015]

Purification:
- in one step using metal chelate chromatography, purity of the protein is more than 98%; Comamonas testosteroni [Mobus 1998]
- Q-Sepharose column chromatography and Sephadex G-100 gel filtration; Homo sapiens [Ohta 2000]
- recombinant C-terminally His6-tagged enzyme from Escherichia coli strain BL21(DE3) by nickel affinity and anion exchange chromatography, gel fitration, and ultrafiltration; Homo sapiens [Amano 2015]
- recombinant enzyme from cytosol of COS-1 cells by ultracentrifugation; Rattus norvegicus [Wu 2017, Mao 2018]
- recombinant enzyme from Escherichia coli strain BL21(DE3); Homo sapiens [Wan 2020]
- recombinant GST-tagged enzyme from Escherichia coli strain BL21(DE3)pLysS by glutathione affinity chromatography, cleavage of the tag by thrombin, and anion exchange chromatography; Homo sapiens [Zhang 2014]
- recombinant His-tagged AKR1C3 from Escherichia coli strain BL21; Homo sapiens [Fan 2015]
- recombinant His-tagged and untagged enzyme from Escherchia coli strain BL21(DE3) nickel affinity chromatography, and by deoxycholic acid affinity chromatography, respectively, the latter to 94-98% purity. Deoxycholic acid is linked to the resin Sepharose 4B with the aid of the spacers as cyanuric chloride and ethanediamine. Adsorption analysis by adapting the adsorption isotherm to a specific binding model, the Scatchard analysis model, overview. Comparison of purification methods between synthetic affinity medium and Ni2+-Sepharose column; Comamonas testosteroni [Yang 2015]
- recombinant His-tagged enzyme from Escherichia coli strain BL21(DE3); Comamonas testosteroni [Hwang 2019]
- recombinant His-tagged enzyme from Escherichia coli strain BL21(DE3) by nickel affinity chromatography; Pseudomonas aeruginosa [Chen 2015]
- recombinant His-tagged enzyme from Escherichia coli strain BL21(DE3) by nickel affinity chromatography to homogeneity; Comamonas testosteroni [Hwang 2017]
- recombinant His-tagged wild-type and mutant enzymes from Escherichia coli strain BL21(DE3) by nickel affinity chromatography and dialysis; Pseudomonas sp. B-0831 [Shiota 2018]
- recombinant wild-type and mutant enzymes; Comamonas testosteroni [Hwang 2013]

Application:
- drug development (testosterone is converted to 5alpha-dihydrotestosterone, which is present at high concentrations in patients with castration resistant prostate cancer (CRPC). Inhibition of 17beta-HSD5 is therefore considered to be a promising therapy for treating CRPC. High-throughput inhibitor screening, overview); Homo sapiens [Amano 2015]

Names used:
- cf. EC 1.1.1.239; Homo sapiens [Fan 2015]
- 17beta-HSD5; Homo sapiens [Amano 2015]
- 3-alpha hydroxysteroid dehydrogenase type 3; Homo sapiens [Zhang 2014]
- 3-alpha-HSD type 2 (UniProt); Homo sapiens [Wan 2020]
- 3-alpha-HSD1 (UniProt); Homo sapiens [Wan 2020]
- 3-alpha-hydroxysteroid dehydrogenase type 2 (UniProt); Homo sapiens [Wan 2020]
- 3-alpha-hydroxysteroid dehydrogenase type I (UniProt); Homo sapiens [Wan 2020]
- 3alpha-HSD; Homo sapiens, Comamonas testosteroni, Pseudomonas aeruginosa [Deyashiki 1994, Yang 2015, Chen 2015, Hwang 2019, Wan 2020]
- 3alpha-HSD (type I); Homo sapiens [Khanna 1995]
- 3alpha-HSD (type II); Homo sapiens [Khanna 1995]
- 3alpha-HSD type III; Homo sapiens [Trauger 2002]
- 3alpha-HSD/CR; Comamonas testosteroni [Mobus 1998, Hwang 2017, Hwang 2013, Hwang 2019]
- 3alpha-HSD3; Homo sapiens [Nahoum 2001, Zhang 2016, Zhang 2014]
- 3alpha-HSOR; Rattus norvegicus, Homo sapiens, Mus musculus [Giatti 2020]
- 3alpha-hydroxysteroid dehydrogenase; Homo sapiens, Comamonas testosteroni, Pseudomonas aeruginosa, Pseudomonas sp. B-0831, Rattus norvegicus [Stayrook 2008, Penning 2000, Yang 2015, Chen 2015, Shiota 2018, Hwang 2019, Wan 2020, Wu 2017, Mao 2018]
- 3alpha-hydroxysteroid dehydrogenase type 3; Homo sapiens [Zhang 2016]
- 3alpha-hydroxysteroid dehydrogenase type III; Homo sapiens [Trauger 2002]
- 3alpha-hydroxysteroid dehydrogenase/carbonyl reductase; Comamonas testosteroni [Mobus 1998, Hwang 2017, Hwang 2013, Hwang 2019]
- 3alpha-hydroxysteroid oxidoreductase; Rattus norvegicus, Homo sapiens, Mus musculus [Giatti 2020]
- AKR1C1; Homo sapiens [Zhang 2014, Wan 2020, Giatti 2020]
- AKR1C14; Mus musculus, Rattus norvegicus [Giatti 2020, Mao 2018]
- AKR1C2; Homo sapiens [Trauger 2002, Nahoum 2001, Wan 2020]
- AKR1C2 (gene name, UniProt); Homo sapiens [Zhang 2016]
- AKR1C2 (isoform); Homo sapiens [Shiraishi 1998, Rizner 2003]
- AKR1C3; Homo sapiens [Amano 2015, Fan 2015, Wan 2020]
- AKR1C33; Oryctolagus cuniculus [Endo 2015]
- AKR1C4; Homo sapiens [Wan 2020]
- AKR1C4 (isoform); Homo sapiens [Stayrook 2008, Penning 2000, Ohta 2000]
- AKR1C9; Rattus norvegicus [Wu 2017, Giatti 2020]
- aldo-keto reductase family 1 member C1 (UniProt); Homo sapiens [Wan 2020]
- aldo-keto reductase family 1 member C2 (UniProt); Homo sapiens [Wan 2020]
- aldo-keto reductase family 1 member C3 (UniProt); Homo sapiens [Wan 2020]
- bile acid binding protein; Homo sapiens [Rizner 2003]
- chlordecone reductase; Homo sapiens [Penning 2000]
- DD2; Homo sapiens [Deyashiki 1994, Shiraishi 1998]
- DD4; Homo sapiens [Deyashiki 1994]
- dihydrodiol dehydrogenase; Homo sapiens [Shiraishi 1998]
- dihydrodiol dehydrogenase 4; Homo sapiens [Penning 2000]
- dihydrodiol/3alpha-hydroxysteroid dehydrogenase; Homo sapiens [Ohta 2000]
- HSD 28; Comamonas testosteroni [Oppermann 1996]
- HSD 29; Pseudomonas sp. [Oppermann 1996]
- hsdA; Comamonas testosteroni [Yang 2015]
- NADPH-dependent AKR1C9; Rattus norvegicus [Wu 2017]
- Naloxone reductase 2; Oryctolagus cuniculus [Endo 2015]
- Ps3alphaHSD; Pseudomonas sp. B-0831 [Shiota 2018]
- type 1 3alpha-HSD; Homo sapiens [Penning 2000]
- type 3 3alpha-hydroxysteroid dehydrogenase; Homo sapiens [Rizner 2003, Nahoum 2001]
- type 5 17beta-hydroxysteroid dehydrogenase; Homo sapiens [Amano 2015]
- type I 3alpha-HSD; Homo sapiens, Rattus norvegicus [Stayrook 2008, Wu 2017, Mao 2018]
- type III 3-alpha-hydroxysteroid dehydrogenase (UniProt); Homo sapiens [Wan 2020]

KM (mM):
- 0.16 2-decalol pH 10.5, 40°C; Comamonas testosteroni [Hwang 2019]
- 1.7 2-decalol pH 10.5, 10°C; Comamonas testosteroni [Hwang 2019]
- 14 androsterone pH 10.5, 40°C; Comamonas testosteroni [Hwang 2019]
- 48 Cyclohexanol pH 10.5, 40°C; Comamonas testosteroni [Hwang 2019]
- steady-state kinetics and thermodynamics. The effects of temperature on kcat/Km for 3alpha-HSD/CR acting on androsterone, 2-decalol, and cyclohexanol show the reactions are entropically favorable but enthalpically unfavorable. Thermodynamic analysis from the temperature-dependent values of Km and kcat shows the binding of the E-NAD+ complex with either 2-decalol or cyclohexanol to form the ternary complex is endothermic and entropy-driven, and the subsequent conversion to the transition state is both enthalpically and entropically unfavorable; Comamonas testosteroni [Hwang 2019]
- steady-state kinetics, and stopped-flow study, kinetics of enzyme mutants P185A, P185G, T188A, and T188S showing an increase in kcat, Ka drosterone and KiNAD and equal primary isotope effects of DV and D(V/K); Comamonas testosteroni [Hwang 2013]

pH Optimum:
- 10.5 assay at; Comamonas testosteroni [Hwang 2013, Hwang 2019]

kcat (1/s):
- 0.74 Cyclohexanol pH 10.5, 40°C; Comamonas testosteroni [Hwang 2019]
- 0.91 2-decalol pH 10.5, 10°C; Comamonas testosteroni [Hwang 2019]
- 4.3 2-decalol pH 10.5, 40°C; Comamonas testosteroni [Hwang 2019]
- 7.2 androsterone pH 10.5, 40°C; Comamonas testosteroni [Hwang 2019]

kcat/KM (1/mM/s):
- 0.015 Cyclohexanol pH 10.5, 40°C; Comamonas testosteroni [Hwang 2019]
- 0.51 androsterone pH 10.5, 40°C; Comamonas testosteroni [Hwang 2019]
- 0.54 2-decalol pH 10.5, 10°C; Comamonas testosteroni [Hwang 2019]
- 26.88 2-decalol pH 10.5, 40°C; Comamonas testosteroni [Hwang 2019]

References:
[Trauger 2002] Trauger, J.W.; Jiang, A.; Stearns, B.A.; LoGrasso, P.V. Kinetics of allopregnanolone formation catalyzed by human 3alpha-hydroxysteroid dehydrogenase type III (AKR1C2) (2002), Biochemistry, 41, 13451-13459.
[Stayrook 2008] Stayrook, K.R.; Rogers, P.M.; Savkur, R.S.; Wang, Y.; Su, C.; Varga, G.; Bu, X.; Wei, T.; Nagpal, S.; Liu, X.S.; Burris, T.P. Regulation of human 3 alpha-hydroxysteroid dehydrogenase (AKR1C4) expression by the liver X receptor alpha (2008), Mol. Pharmacol., 73, 607-612.
[Oppermann 1996] Oppermann, U.C.; Maser, E. Characterization of a 3 alpha-hydroxysteroid dehydrogenase/carbonyl reductase from the gram-negative bacterium Comamonas testosteroni (1996), Eur. J. Biochem., 241, 744-749.
[Deyashiki 1994] Deyashiki, Y.; Ogasawara, A.; Nakayama, T.; Nakanishi, M.; Miyabe, Y.; Sato, K.; Hara, A. Molecular cloning of two human liver 3 alpha-hydroxysteroid/dihydrodiol dehydrogenase isoenzymes that are identical with chlordecone reductase and bile-acid binder (1994), Biochem. J., 299, 545-552.
[Shiraishi 1998] Shiraishi, H.; Ishikura, S.; Matsuura, K.; Deyashiki, Y.; Ninomiya, M.; Sakai, S.; Hara, A. Sequence of the cDNA of a human dihydrodiol dehydrogenase isoform (AKR1C2) and tissue distribution of its mRNA (1998), Biochem. J., 334, 399-405.
[Penning 2000] Penning, T.; Burczynski, M.; Jez, J.; Hung, C.; Lin, H.; Ma, H.; Moore, M.; Palackal, N.; Ratnam, K. Human 3alpha-hydroxysteroid dehydrogenase isoforms (AKR1C1-AKR1C4) of the aldo-keto reductase superfamily: Functional plasticity and tissue distribution reveals roles in the inactivation and formation of male and female sex hormones (2000), Biochem. J., 351, 67-77.
[Ohta 2000] Ohta, T.; Ishikura, S.; Shintani, S.; Usami, N.; Hara, A. Kinetic alteration of a human dihydrodiol/3alpha-hydroxysteroid dehydrogenase isoenzyme, AKR1C4, by replacement of histidine-216 with tyrosine or phenylalanine (2000), Biochem. J., 352, 685-691.
[Rizner 2003] Rizner, T.; Lin, H.; Penning, T. Role of human type 3 3alpha-hydroxysteroid dehydrogenase (AKR1C2) in androgen metabolism of prostate cancer cells (2003), Chem. Biol. Interact., 143-144, 401-409.
[Khanna 1995] Khanna, M.; Qin, K.N.; Wang, R.W.; Cheng, K.C. Substrate specificity, gene structure, and tissue-specific distribution of multiple human 3 ?-hydroxysteroid dehydrogenases (1995), J. Biol. Chem., 270, 20162-20168.
[Mobus 1998] Mobus, E.; Maser, E. Molecular cloning, overexpression, and characterization of steroid-inducible 3alpha-hydroxysteroid dehydrogenase/carbonyl reductase from Comamonas testosteroni. A novel member of the short-chain dehydrogenase/reductase superfamily (1998), J. Biol. Chem., 273, 30888-30896.
[Nahoum 2001] Nahoum, V.; Gangloff, A.; Legrand, P.; Zhu, D.W.; Cantin, L.; Zhorov, B.S.; Luu-The, V.; Labrie, F.; Breton, R.; Lin, S.X. Structure of the human 3alpha-hydroxysteroid dehydrogenase type 3 in complex with testosterone and NADP at 1.25-A resolution (2001), J. Biol. Chem., 276, 42091-42098.
[Amano 2015] Amano, Y.; Yamaguchi, T.; Niimi, T.; Sakashita, H. Structures of complexes of type 5 17beta-hydroxysteroid dehydrogenase with structurally diverse inhibitors: insights into the conformational changes upon inhibitor binding (2015), Acta Crystallogr. Sect. D, 71, 918-927.
[Endo 2015] Endo, S.; Matsunaga, T.; Ikari, A.; El-Kabbani, O.; Hara, A.; Kitade, Y. Identification of a determinant for strict NADP(H)-specificity and high sensitivity to mixed-type steroid inhibitor of rabbit aldo-keto reductase 1C33 by site-directed mutagenesis (2015), Arch. Biochem. Biophys., 569, 19-25.
[Zhang 2016] Zhang, B.; Hu, X.; Wang, X.; Theriault, J.; Zhu, D.; Shang, P.; Labrie, F.; Lin, S. Human 3alpha-hydroxysteroid dehydrogenase type 3: structural clues of 5alpha-DHT reverse binding and enzyme down-regulation decreasing MCF7 cell growth (2016), Biochem. J., 473, 1037-1046.
[Fan 2015] Fan, L.; Peng, G.; Hussain, A.; Fazli, L.; Guns, E.; Gleave, M.; Qi, J. The steroidogenic enzyme AKR1C3 regulates stability of the ubiquitin ligase Siah2 in prostate cancer cells (2015), J. Biol. Chem., 290, 20865-20879.
[Hwang 2017] Hwang, C.C.; Chang, P.R.; Wang, T.P. Contribution of remote substrate binding energy to the enzymatic rate acceleration for 3alpha-hydroxysteroid dehydrogenase/carbonyl reductase (2017), Chem. Biol. Interact., 276, 133-140.
[Yang 2015] Yang, H.; Fang, Y.; Wang, Z.; Zhang, L. One step affinity recovery of 3alpha-hydroxysteroid dehydrogenase from cloned Escherichia coli (2015), J. Chromatogr., 991, 79-84 .
[Zhang 2014] Zhang, B.; Zhu, D.W.; Hu, X.J.; Zhou, M.; Shang, P.; Lin, S.X. Human 3-alpha hydroxysteroid dehydrogenase type 3 (3alpha-HSD3) the V54L mutation restricting the steroid alternative binding and enhancing the 20?-HSD activity (2014), J. Steroid Biochem. Mol. Biol., 141, 135-143 .
[Hwang 2013] Hwang, C.C.; Chang, Y.H.; Lee, H.J.; Wang, T.P.; Su, Y.M.; Chen, H.W.; Liang, P.H. The catalytic roles of P185 and T188 and substrate-binding loop flexibility in 3alpha-hydroxysteroid dehydrogenase/carbonyl reductase from Comamonas testosteroni (2013), PLoS ONE, 8, e63594 .
[Chen 2015] Chen, J.; Gao, X.; Hong, L.; Ma, L.; Li, Y. Expression, purification and functional characterization of a novel 3alpha-hydroxysteroid dehydrogenase from Pseudomonas aeruginosa (2015), Protein Expr. Purif., 115, 102-108 .
[Shiota 2018] Shiota, A.; Inaba, S.; Oda, M. Effects of active site residues of 3alpha-hydroxysteroid dehydrogenase from Pseudomonas sp. b-0831 on its catalysis and cofactor binding (2018), Biosci. Biotechnol. Biochem., 82, 1702-1707 .
[Hwang 2019] Hwang, C.C.; Chang, P.R.; Hsieh, C.L.; Chou, Y.H.; Wang, T.P. Thermodynamic analysis of remote substrate binding energy in 3alpha-hydroxysteroid dehydrogenase/carbonyl reductase catalysis (2019), Chem. Biol. Interact., 302, 183-189 .
[Wan 2020] Wan, R.; Kong, X.; Yang, Y.; Tao, S.; Chen, Y.; Teichmann, A.T.; Wieland, F.H. Role of human 3alpha-hydroxysteroid dehydrogenase isoforms (AKR1C1-AKR1C3) in the extrahepatic metabolism of the steroidal aromatase inactivator Formestane (2020), J. Steroid Biochem. Mol. Biol., 198, 105527 .
[Wu 2017] Wu, Y.; Li, L.; Zhou, S.; Shen, Q.; Lin, H.; Zhu, Q.; Sun, J.; Ge, R.S. Apigenin inhibits rat neurosteroidogenic 5alpha-reductase 1 and 3alpha-hydroxysteroid dehydrogenase (2017), Neurochem. Int., 110, 84-90 .
[Giatti 2020] Giatti, S.; Diviccaro, S.; Falvo, E.; Garcia-Segura, L.; Melcangi, R. Physiopathological role of the enzymatic complex 5alpha-reductase and 3alpha/beta-hydroxysteroid oxidoreductase in the generation of progesterone and testosterone neuroactive metabolites (2020), Front. Neuroendocrinol., 57, 100836 .
[Mao 2018] Mao, B.; Wu, C.; Zheng, W.; Shen, Q.; Wang, Y.; Wang, Q.; Lin, H.; Li, X.; Sun, J.; Ge, R.S. Methoxychlor and its metabolite HPTE inhibit rat neurosteroidogenic 3alpha-hydroxysteroid dehydrogenase and retinol dehydrogenase 2 (2018), Neurosci. Lett., 684, 169-174 .